SynGO synapse annotation of Mylk
Organism: Mus musculus
Type: Gene Ontology causal activity model
Rationale: "Through immunofluorescence assays in cultured hippocampal cells, we determined that pretreatment with a MLCK antagonist, ML-7 (10 μm), completely abolished the PMA (PKC agonist)-induced enhancement in NMDAR localization at postsynaptic sites (Figure 5A). Consistently, the PMA-induced increase in actin polymerization in the cytoplasmic fraction of hippocampal cells in slices, as indicated by an increase in the cofilin phosphorylation level, was also suppressed by ML-7 application (Figure 5B) Additional supporting evidence was obtained from the observation in acute hippocampal slices that the PMA-induced increase in NMDAR function (NMDA EPSCs) was abolished by ML-7 application (Figure 5C) Combined with previous findings that indicated the contribution of NMDAR trafficking to PKC-induced potentiation in surface NMDAR expression and NMDAR-mediated currents (4, 6), these results suggest that MLCK is essential in the regulation of NMDAR trafficking following PKC activation.". Experimental description: M&M: "The MLCK floxed mice were generated as briefly described elsewhere (32). Neural specific MLCK-knock-out mice were generated by crossing MLCK floxed mice with Nestin-Cre transgenic mice (33) in the laboratory of Prof. Minsheng Zhu at Nanjing University." antibody: anti-phosphorylated MLCK (CST)
Gene products: Mylk

Annotated activities:
1. activity of Mylk [PMID 26330558]
   part of: neurotransmitter receptor transport to postsynaptic membrane (occurs in hippocampal formation) [PMID 26330558]